Organism: Pseudomonas aeruginosa PAO1
Location: Cytoplasmic
General function: Involved in phosphatidylinositol phosphorylation
Specific function: Myo-inositol phosphate + H(2)O = myo-inositol + phosphate

## Reactions
myo-Inositol phosphate + Water <=> Inositol + Phosphate
Myo-inositol phosphate + Water => Myoinositol + Inorganic phosphate

## Metabolites
D-Myo-inositol (1)-monophosphate; D-Myo-inositol 4-phosphate; Glycerol; Glycerol 2-phosphate; Inorganic phosphate; Inositol; Myo-inositol 1-phosphate; Myoinositol; Phosphate; Water

## Gene Ontology
Function: catalytic activity; hydrolase activity; hydrolase activity, acting on ester bonds; inositol or phosphatidylinositol phosphatase activity; inositol-1(or 4)-monophosphatase activity; phosphatase activity; phosphoric ester hydrolase activity

Protein: Inositol-1-monophosphatase (suhB, PA3818); also called I-1-Pase, IMPase, Inositol-1-phosphatase